Organism: Bos taurus
Type: enzyme
General function: Involved in hydrogen ion transmembrane transporter acti
Specific function: Mitochondrial membrane ATP synthase (F(1)F(0) ATP synthase or Complex V) produces ATP from ADP in the presence of a proton gradient across the membrane which is generated by electron transport complexes of the respiratory chain. F-type ATPases consist of two structural domains, F(1) - containing the extramembraneous catalytic core and F(0) - containing the membrane proton channel, linked together by a central stalk and a peripheral stalk. During catalysis, ATP synthesis in the catalytic domain of F(1) is coupled via a rotary mechanism of the central stalk subunits to proton translocation. Part of the complex F(0) domain. Minor subunit located with subunit a in the membrane.

## Associated metabolites
Hydrogen

Protein: ATP synthase protein 8 (gene ATP8, UniProt Q7JAT2, BMDBP00734)